RHEA:62992: tetradecamide + H2O = tetradecanoate + NH4(+)

Left side:
- tetradecamide [myristamide]: CHEBI:137125; formula C14H29NO, charge 0; SMILES CCCCCCCCCCCCCC(N)=O
- H2O [water]: CHEBI:15377; formula H2O, charge 0; SMILES O
Right side:
- tetradecanoate: CHEBI:30807; formula C14H27O2, charge -1; SMILES CCCCCCCCCCCCCC(=O)[O-]
- NH4(+) [ammonium]: CHEBI:28938; formula H4N, charge 1; SMILES [NH4+]
Reaction SMILES (left to right): CCCCCCCCCCCCCC(N)=O.[H]O[H]>>CCCCCCCCCCCCCC(=O)[O-].[H][N+]([H])([H])[H]
Status: approved, chemically balanced.
Specific form of: a fatty acylamide + H2O = a fatty acid + NH4(+) (RHEA:63032)

Enzymes curated in Swiss-Prot (4 proteins, 4 organisms):
- Homo sapiens (Human): FAAH, Fatty-acid amide hydrolase 1 (O00519; physiological direction left-to-right; experimental; PMID:9122178)
- Rattus norvegicus (Rat): Faah, Fatty-acid amide hydrolase 1 (P97612; physiological direction left-to-right; experimental; PMID:9122178)
- Mus musculus (Mouse): Faah, Fatty-acid amide hydrolase 1 (O08914; physiological direction left-to-right; by similarity)
- Sus scrofa (Pig): FAAH, Fatty-acid amide hydrolase 1 (Q9TUI8; physiological direction left-to-right; by similarity)

Literature: PMID:11128635, PMID:9122178
